Il17a (MGI:MGI:107364)
GO-CAM causal activity model. Organism: Mus musculus.

Annotated activities:
- Il17a acts causally upstream of or within positive regulation of transcription by RNA polymerase II [sequence orthology: PMID 16982811]
- Il17a acts causally upstream of or within cellular response to interleukin-1 (occurs in T-helper 17 cell) [direct assay: PMID 19666510]
- Il17a acts causally upstream of or within positive regulation of cytokine production involved in inflammatory response [genetic interaction: PMID 16785495]
Other statements:
- Il17a (located in external side of plasma membrane) [direct assay: PMID 20706986]
- Il17a (located in extracellular region (part of brain)) [direct assay: PMID 16239543]
- Il17a (located in extracellular region) [direct assay: PMID 17982105]